Potential therapeutics for SARS (part 2 of 2)

Organism: Homo sapiens
Source: Reactome R-HSA-9679191

Parent pathway: SARS-CoV Infections

Steps (the source gives no order), 36 in all:

Step 27. IFNAR2:JAK1:STAT2 binds type 1 interferon analogs
Equation: type 1 interferon analogs [extracellular region] + IFNAR2:JAK1:STAT2 [plasma membrane] → IFNAR2:JAK1:STAT2:type 1 interferon analogs [plasma membrane]
Natural ligands of the IFNAR1/2 receptor include interferon beta (IFNB), interferon alpha (IFNA) and interferon kappa (IFNK, also called IFN-epsilon), with binding affinity to the receptor decreasing in that order. However, weaker binding still triggers the signal, but differs in the pathways that are activated. Specifically, the antiviral response is always triggered but an additional antiproliferative program appears to require stronger binding like that from IFNB (Schreiber, 2020). Recombinant interferon alpha and beta, and their pegylated versions (peginterferon-alfa and peginterferon-beta) are widely applied in cancer, multiple sclerosis and viral infections.
The type I interferon beta (IFNB) is a key modulator of the immune defence against viruses. SARS-CoV-2, the coronavirus that causes Covid-19, appears to suppress production of types I and III IFNs as part of its strategy to evade immune detection and destruction (Hadjadj et al. 2020, Blanco-Melo et al. 2020). Administering recombinant human IFNB1 is suggested to reactivate the anti-viral immune response against SARS-CoV-2 (Davoudi-Monfared et al. 2020). In a small trial, direct lung delivery via a nebuliser showed Covid-19 patients were more than twice as likely to recover from the disease as those on placebo (Monk et al, 2021). In another small trial, time to clinical improvement in the group receiving IFNB1b was significantly shorter than the control group (Rahmani et al, 2020).
The recombinant human interferons IFNB1a and INFB1b are approved drugs for the treatment of multiple sclerosis (Schwid & Panitch 2007, Comi et al. 2001, Freedman 2014), so safety has been established. At the moment 23 trials with IFNB1A for the treatment of COVID-19 are underway, 7 of them using inhaled application.
IFNA is used in antiviral therapy, mostly for treating hepatitis B and hepatitis C, often in combination with other antiviral drugs. In one small uncontrolled COVID-19 trial, nebulized IFN-α2b had positive effects on virus load and blood markers (Zhou et al, 2020).
In addition to recombinant and pegylated IFN with an amino acid sequence nearly identical to wild-type, there have been attempts to optimize binding properties by scrambling the wild-type sequence and picking versions out of the mix that show an improvement. One such product, novaferon was approved in China as cancer treatment, and in a randomized, open-label, parallel-group trial it showed antiviral effects in COVID-19 patients (Zheng et al, 2020). Further trials are underway (NCT04669015, NCT04708158).
Where:
  type 1 interferon analogs = any of recombinant IFNA2a (4960), recombinant IFNA2b (8338), recombinant IFNB1a (8339), recombinant IFNB1b (8340), peginterferon alfa-2a (47205819), peginterferon alfa-2b (7462), peginterferon beta-1a (7637)
  IFNAR2:JAK1:STAT2 = complex of STAT2, IFNAR2-2, JAK1
  IFNAR2:JAK1:STAT2:type 1 interferon analogs = complex of type 1 interferon analogs, IFNAR2:JAK1:STAT2
PMID: 32661006, 32661059, 25371710, 32416070, 18035202, 33193462, 33396578, 11377645, 33189161, 32758689, 33117408, 32574262, 32862111

Step 28. IL6R binds IL6R inhibitors
Equation: IL6R [plasma membrane] + IL6R inhibitors [extracellular region] → IL6R:IL6R inhibitors [plasma membrane]
Interleukin-6 (IL-6) is a pleiotropic pro-inflammatory cytokine. Its deregulation is associated with chronic inflammation, and multifactorial auto-immune disorders (Kaur et al. 2020). Tocilizumab is an anti-IL-6 receptor monoclonal antibody (mAb) with immunosuppressive action for chronic autoimmune indications such as rheumatoid arthritis (Choy et al. 2002). Satralizumab is a humanized monoclonal antibody that is approved (Heo 2020) for the treatment of neuromyelitis optica spectrum disorder (NMOSD), a rare autoimmune disease (Rosso et al. 2020, Duchow & Bellmann-Strobl 2021). Sarilumab is a human monoclonal antibody against the interleukin-6 receptor (Xu et al. 2020) developed for the treatment of rheumatoid arthritis (Strand et al. 2020).
In a small, uncontrolled study, Xu et al. suggest tocilizumab might attenuate the "cytokine storm" seen in Covid-19 patients by resolving high levels of IL6 and other proinflammatory cytokines (Xu et al. 2020). Sarhan et al. concluded from a small study of 25 Covid-19 patients that tocilizumab administration resulted in significant therapeutic effect and improvement of all laboratory parameters (Sarhan et al. 2021). In the much larger Randomised Evaluation of COVID-19 Therapy (RECOVERY) trial, tocilizumab administered by intravenous infusion to Covid-19 patients resulted in reduced risk of death and shortened hospitalisation times (Hornby et al. 2021 preprint https://www.medrxiv.org/content/10.1101/2021.02.11.21249258v1)). China's National Health Commission has authorised tocilizumab's use to treat patients with serious COVID-19-induced lung damage (Luo et al. 2020, Zhang et al. 2020a,b). Other IL6 inhibitors need further study to assess their efficacy in Covid-19 patients (Khan et al. 2021).
Where:
  IL6R inhibitors = any of sarilumab (7999), satralizumab (9093), tocilizumab (6881)
  IL6R:IL6R inhibitors = complex of IL6R, IL6R inhibitors
PMID: 32253759, 32350134, 31992476, 32234467, 33081825, 32243501, 33314148, 33550688, 32797372, 33579777, 12483717, 32306778, 33167776

Step 29. SIGMAR1 binds dextromethorphan
Equation: SIGMAR1 + DEXM → SIGMAR1:dextromethorphan
Location: cytosol
The antitussive drug dextromethorphan can elicit antidepressant-like actions at least in part through binding and stimulating the sigma non-opioid intracellular receptor 1 (SIGMAR1) (Lauterbach 2012, Fishback et al. 2010). Its endogenous ligand may be progesterone (Ganapathy et al. 1999). Small anecdotal studies suggest that ligands that target SIGMAR1 may be useful in treating central hypoventilation syndromes (Loiseau et al. 2018), suggesting a possible role for such drugs in treatment of COVID-19 symptoms.
Where:
  DEXM = dextromethorphan [Guide to Pharmacology:6953]
  SIGMAR1:dextromethorphan = complex of SIGMAR1, DEXM
PMID: 22401777, 20438757, 28721821, 10087012

Step 30. CYSLTR1 binds CYSLTR1 antagonists
Equation: CYSLTR1 [plasma membrane] + CYSLTR1 antagonists [extracellular region] → CYSLTR1:CYSLTR1 antagonists [plasma membrane]
Cysteinyl leukotriene receptor 1 (CYSLTR1) is a GPCR through which leukotriene D4 mediates bronchoconstriction. CYSLTR1 antagonists work by antagonising the effects of proinflammatory leukotrienes (such as LTC4, LTD4 and LTE4), resulting in decreased inflammation and decreased hyperresponsiveness of airways to immune challenges (Capra et al. 1998, Snyder & Fleisch 1989, Wendell et al. 2020). The CYSLTR1 antagonists listed here comprise approved (montelukast, pranlukast and zafirlukast) and investigational drugs used in asthma therapy.
Where:
  CYSLTR1 antagonists = any of montelukast, zafirlukast, pranlukast, pobilukast, iralukast, verlukast, sulukast, triple modulator 10, MK-571, SR2640, BAYu9773
  montelukast = montelukast [Guide to Pharmacology:3340]
  zafirlukast = zafirlukast [Guide to Pharmacology:3322]
  pranlukast = pranlukast [Guide to Pharmacology:3634]
  pobilukast = pobilukast [Guide to Pharmacology:3334]
  iralukast = iralukast [Guide to Pharmacology:5861]
  verlukast = verlukast [Guide to Pharmacology:6193]
  sulukast = sulukast [Guide to Pharmacology:3327]
  triple modulator 10 = triple modulator 10 [Guide to Pharmacology:10002]
  MK-571 = MK-571 [Guide to Pharmacology:10346]
  SR2640 = SR2640 [Guide to Pharmacology:3329]
  BAYu9773 = BAYu9773 [Guide to Pharmacology:3381]
  CYSLTR1:CYSLTR1 antagonists = complex of CYSLTR1, CYSLTR1 antagonists
PMID: 31767622, 9504401, 2543269

Step 31. HDAC1:2-containing complex binds HDAC2 Inhibitors
Equation: HDAC1:2-containing complex + HDAC2 inhibitors → HDAC1:2-containing complex:HDAC2 inhibitors
Location: nucleoplasm
To carry out gene expression, a cell must control the winding and unwinding of DNA around histones. This is mediated by histone acetyl transferases (HATs) and histone deacetylases (HDACs). HDAC inhibitors inhibit the proliferation of tumour cells by inducing cell cycle arrest, differentiation and/or apoptosis (Zhang et al. 2019). Belinostat (Marks et al. 2000, O'Connor et al. 2015), vorinostat (Marks & Breslow 2007) and romidepsin (Ueda et al. 1994, VanderMolen et al. 2011) are HDAC inhibitors approved for the treatment of Peripheral T-cell lymphomas (PTCLs) (Hood & Shah 2016). These drugs are believed to bind to many, if not all HDAC proteins.
Human papillomaviruses (HPVs) cause epithelial proliferative diseases. The HDAC inhibitors vorinostat, belinostat and panobinostat have been shown to inhibit HPV DNA amplification and cause apoptosis in preclinical experiments (Banerjee et al. 2018).
The antiepileptic drug valproic acid inhibits HDAC2 and therefore is a promising drug for cancer therapy (Göttlicher et al. 2001).
Where:
  HDAC1:2-containing complex = any of Sin3A complex, NuRD complex, CoREST complex, BHC complex
  Sin3A complex = complex of BRMS1, Sin3a core complex, ARID4A, SAP30L
  Sin3a core complex = complex of SUDS3, RBBP4, HDAC1:HDAC2, SAP30, RBBP7, SAP18, ARID4B
  HDAC1:HDAC2 = complex of HDAC2, HDAC1
  NuRD complex = complex of MTA1, MTA2, MTA3, (GATAD2A, GATAD2B), Mi-2, RBBP4, HDAC1:HDAC2, RBBP7, MBD3
  MTA1, MTA2, MTA3 = any of MTA1, MTA2, MTA3
  (GATAD2A, GATAD2B) = any of GATAD2A, GATAD2B
  Mi-2 = any of CHD4, CHD3
  CoREST complex = complex of HDAC1:HDAC2, REST, KDM1A, RCOR1
  BHC complex = complex of HDAC1:HDAC2, PHF21A, HMG20B, KDM1A, RCOR1
  HDAC2 inhibitors = any of PXD101, SAHA, FK228, LBH589, valproic acid
  PXD101 = belinostat [Guide to Pharmacology:7496]
  SAHA = vorinostat [Guide to Pharmacology:6852]
  FK228 = romidepsin [Guide to Pharmacology:7006]
  LBH589 = panobinostat [Guide to Pharmacology:7489]
  valproic acid = valproic acid [Guide to Pharmacology:7009]
  HDAC1:2-containing complex:HDAC2 inhibitors = complex of HDAC1:2-containing complex, HDAC2 inhibitors
PMID: 26101246, 7513682, 21587264, 11742974, 28090369, 17211407, 30911277, 10922406, 30385631

Step 32. C-ter TLR9 dimer binds HCQ
Equation: C-ter-TLR9 dimer [endosome membrane] + HCQ [cytosol] → C-ter TLR9 dimer:HCQ [endosome membrane]
Toll-like receptor 9 (TLR9) is a key component of innate and adaptive immunity. It controls the host immune response against pathogens by stimulating dendritic cells and macrophages to secrete interferon alpha and other proinflammatory and regulatory cytokines (Lenert 2010). Hydroxychloroquine (HCQ) binds and antagonises TLR9 (Lamphier et al. 2014), and thus inhibits interferon alpha production. HCQ is used clinically to treat systemic lupus erythromatosis and other autoimmune disorders (Costedoat Chalumeau et al. 2014).
HCQ’s immunomodulatory properties may be useful for treatment of patients with COVID-19 (Sinha & Balayla 2020, Colson et al. 2020).
Where:
  C-ter-TLR9 dimer = complex of 2 TLR9(?-1032)
  HCQ = hydroxychloroquine [Guide to Pharmacology:7198]
  C-ter TLR9 dimer:HCQ = complex of C-ter-TLR9 dimer, HCQ
PMID: 24855048, 32295814, 24342772, 20490286, 32145363

Step 33. COMT binds COMT Inhibitors
Equation: COMT inhibitors [extracellular region] + COMT [plasma membrane] → COMT:COMT inhibitors [plasma membrane]
Catechol-O-methyltransferase (COMT) is one of several enzymes that degrade catecholamines (such as dopamine, epinephrine, and norepinephrine) and various substances having a catechol structure. COMT inhibitors such as entacapone, tolcapone and opicapone are used in the treatment of Parkinson's disease.
Where:
  COMT inhibitors = any of OR-611, tolcapone, opicapone
  OR-611 = entacapone [Guide to Pharmacology:6647]
  tolcapone = tolcapone [Guide to Pharmacology:6646]
  opicapone = opicapone [Guide to Pharmacology:8988]
  COMT:COMT inhibitors = complex of COMT inhibitors, COMT
PMID: 24847974, 7703232

Step 34. ATP1A:ATP1B:FXYD binds cardiac glycosides
Equation: cardiac glycosides [extracellular region] + ATP1A:ATP1B:FXYD [plasma membrane] → ATP1A:ATP1B:FXYD:cardiac glycosides [plasma membrane]
Cardiac glycosides are a class of organic compounds that increase the output force of the heart and increase its rate of contractions by inhibition of the cellular sodium-potassium ATPase pump (ATP1A1). Their beneficial medical uses are as treatments for congestive heart failure and cardiac arrhythmias. Cardiac glycosides are primarily derived from foxglove plants or from the venom of the cane toad Bufo marinus. Their toxicity prevents them from being widely used. Changes to heart inotropic and chronotropic activity results in multiple kinds of dysrhythmia and potentially fatal ventricular tachycardia. Different cardiac glycosides show different specificities towards sodium-potassium ATPase pump alpha isoforms (Hauck et al. 2009, Katz et al. 2010, Cherniavsky et al. 2015).
HIV-1 Tat is essential for HIV-1 replication. Tat must escape from the cell in order for it to activate the HIV-1 LTR promoter and facilitate HIV-1 viral replication. Tat utilises the cellular ATP1A1 pump for secretion out of cells. The cardiac glycosides ouabain, digoxin, digitoxin, acetyldigitoxin and deslanoside can all inhibit ATP1A1 (Smith 1984), impairing extracellular Tat release and blocking HIV-1 replication (Agostini et al. 2017).
Where:
  cardiac glycosides = any of ouabain, digoxin, digitoxin, acetyldigitoxin, deslanoside
  ouabain = ouabain [Guide to Pharmacology:4826]
  digoxin = digoxin [Guide to Pharmacology:4726]
  digitoxin = digitoxin [Guide to Pharmacology:6782]
  acetyldigitoxin = acetyldigitoxin [Guide to Pharmacology:6794]
  deslanoside = deslanoside [Guide to Pharmacology:6806]
  ATP1A:ATP1B:FXYD = complex of ATP1A, ATP1B, FXYDs
  ATP1A = any of ATP1A1, ATP1A2, ATP1A3, ATP1A4
  ATP1B = any of ATP1B1, ATP1B2, ATP1B3
  FXYDs = any of FXYD1, FXYD2, FXYD3, FXYD4, FXYD6, FXYD7
  ATP1A:ATP1B:FXYD:cardiac glycosides = complex of cardiac glycosides, ATP1A:ATP1B:FXYD
PMID: 19751721, 25994790, 20388710, 28645727, 6328127

Step 35. IL1R1 binds IL1R1 inhibitors
Equation: IL1R1 inhibitors [extracellular region] + IL1R1 [plasma membrane] → IL1R1:IL1R1 inhibitors [plasma membrane]
The IL1 family includes two agonists, IL1α and IL1β, and a naturally occurring receptor antagonist, IL1Ra. IL1Ra is produced locally in various tissues in response to infection or inflammation (Arend & Gabay 2000). Anakinra (Kineret) is a recombinant form of IL1Ra that competitively inhibit the local inflammatory effects of IL1 (Seckinger et al. 1990) and is approved for the treatment of rheumatoid arthritis (RA) in combination with methotrexate (Drevlow et al. 1996, Cohen et al. 2002, Fleischmann et al. 2003). Isunakinra (EBI 005) is a fusion protein containing domains from IL1β and the IL1 receptor antagonist (IL1Ra or anakinra) developed as a topical therapy for dry eye disease (Goldstein et al. 2017). It blocks IL1R1 signalling with higher affinity than anakinra (Kovalchin et al. 2018). These IL1R1 inhibitors may be investigated for their role in blocking inflammatory cytokines produced in the "cytokine storm syndrome" caused by COVID-19 (Cron & Chatham 2020).
Where:
  IL1R1 inhibitors = any of anakinra (6972), isunakinra (9704)
  IL1R1:IL1R1 inhibitors = complex of IL1R1 inhibitors, IL1R1
PMID: 11094434, 11920396, 2147937, 8849376, 32209661, 12687534, 28727604, 27466718

Step 36. SIGMAR1 binds fluvoxamine
Equation: U-23000 + SIGMAR1 → SIGMAR1:fluvoxamine
Location: cytosol
Among selective serotonin reuptake inhibitors (SSRIs), fluvoxamine shows high affinity for sigma-1 receptors (SIGMAR1). Binding (Ishikawa et al. 2007) and stimulation of SIGMAR1 by fluvoxamine elicits antidepressive effects in rats (Yagasaki et al. 2006, Fishback et al. 2010). The endogenous ligand for SIGMAR1 may be progesterone (Ganapathy et al. 1999). Small anecdotal studies suggest that ligands that target SIGMAR1 may be useful in treating central hypoventilation syndromes (Loiseau et al. 2018), suggesting a possible role for such drugs in treatment of COVID-19 symptoms. After several trials for the use of fluvoxamine the US FDA rejected an Emergency
Use Authorization of Fluvoxamine, giving a detailed summary of results (FDA, 2022).
Where:
  U-23000 = fluvoxamine [Guide to Pharmacology:7189]
  SIGMAR1:fluvoxamine = complex of U-23000, SIGMAR1
PMID: 17662961, 20438757, 23641311, 16522641

Participating genes (182): 10090, 47205819, 4960, 6591, 6771, 6779, 6786, 6881, 6972, 7335, 7462, 7637, 7999, 8338, 8339, 8340, 8371, 8713, 9093, 9132, 9704, 9758, ACE2, AP2A1, AP2A2, AP2B1, AP2M1, AP2S1, ARID4A, ARID4B, ATP1A1, ATP1A2, ATP1A3, ATP1A4, ATP1B1, ATP1B2, ATP1B3, BLNK, BRD4, BRMS1, BTK, CD79A, CD79B, CHD3, CHD4, COMT, CRBN, CUL3, CYSLTR1, FKBP1A, FKBP4, FNTA, FNTB, FURIN, FXYD1, FXYD2, FXYD3, FXYD4, FXYD6, FXYD7, GATAD2A, GATAD2B, GRB2, HDAC1, HDAC2, HMG20B, HSP90AA1, HSP90AB1, IFNAR1, IFNAR2, IFNGR1, IFNGR2, IGHD, IGHM, IGHV, IGHV1-2, IGHV1-46, IGHV1-69, IGHV2-5, IGHV2-70, IGHV3-11, IGHV3-13, IGHV3-23, IGHV3-30, IGHV3-33, IGHV3-48, IGHV3-53, IGHV3-7, IGHV3-9, IGHV4-34, IGHV4-39, IGHV4-59, IGHV7-81, IGKC, IGKV1-12, IGKV1-16, IGKV1-17, IGKV1-5, IGKV1D-12, IGKV1D-16, IGKV1D-33, IGKV1D-39, IGKV2-29, IGKV2-30, IGKV2D-28, IGKV2D-30, IGKV2D-40, IGKV3-11, IGKV3-15, IGKV3-20, IGKV3D-20, IGKV4-1, IGKV5-2, IGLC1, IGLC2, IGLC3, IGLC6, IGLC7, IGLV, IGLV1-40, IGLV1-44, IGLV1-47, IGLV1-51, IGLV2-11, IGLV2-14, IGLV2-23, IGLV2-8, IGLV3-1, IGLV3-19, IGLV3-21, IGLV3-25, IGLV3-27, IGLV6-57, IGLV7-43, IL1R1, IL6R, IMPDH1, IMPDH2, ITGA4, ITGB1, JAK1, JAK2, JAK3, KDM1A, KEAP1, MBD3, MTA1, MTA2, MTA3, NCK1, NFE2L2, NR3C1, PDCD1, PHF21A, PLCG2, PTGES3, RBBP4, RBBP7, RBX1, RCOR1, REST, RIPK1, ROCK1, ROCK2, S1PR1, SAP18, SAP30, SAP30L, SH3KBP1, SIGMAR1, SOS1, STAT2, SUDS3, SYK, TBK1, TLR7, TLR9, TUBB, TYK2, VAV1, VEGFA, ZBP1
Hepatitis C Virus genes: NS5B